# NtrC regulon

Organism: Serratia proteamaculans 568
Source: RegPrecise 3
Regulator type: Transcription factor
Regulation mode: activator (repressor)
Size: 35 genes in 9 operons
Method: comparative genomics reconstruction; positions are relative to the first gene's start codon

Regulated operons:
- ntrB-ntrC. Site: TGCACTAAAAAGGTGCA at -29 (score 5.8). Genes: ntrB (Spro_4882): Nitrogen regulation protein NR(II) (EC 2.7.3.-); ntrC (Spro_4883): Nitrogen regulation protein NR(I), Fis family.
- glnA. Sites: TGCACCATTACAGTGCT at -220 (score 5.2); TGCACCATTTAAGTGCA at -188 (score 5.2). Genes: glnA (Spro_4881): Glutamine synthetase type I (EC 6.3.1.2).
- rutA-rutB-rutC-rutD-rutF-rutG. Site: TGCACCTTTAATGAGCA at -230 (score 3.9). Genes: rutA (Spro_1823): Pyrimidine oxygenase; rutB (Spro_1822): Peroxyureidoacrylate / ureidoacrylate amido hydrolase; rutC (Spro_1821): Aminoacrylate peracid reductase; rutD (Spro_1820): Aminoacrylate hydrolase; rutF (Spro_1819): Flavin reductase; rutG (Spro_1818): Uracil permease.
- CKO_01526-ddpX-ddpA-ddpB-ddpC-ddpD-ddpF. Site: TGCCCAATTGTTGTGCA at -204 (score 4.4). Genes: CKO_01526 (Spro_2345): Predicted transcriptional regulator, RpiR family; ddpX (Spro_2346): D-alanyl-D-alanine dipeptidase (EC 3.4.13.-); ddpA (Spro_2347): Dipeptide ABC transporter, substrate-binding component (TC 3.A.1.5.2); ddpB (Spro_2348): Dipeptide ABC transporter, transmembrane component 1 (TC 3.A.1.5.2); ddpC (Spro_2349): Dipeptide ABC transporter, transmembrane component 2 (TC 3.A.1.5.2); ddpD (Spro_2350): Dipeptide ABC transporter, transmembrane component 3 (TC 3.A.1.5.2); ddpF (Spro_2351): Dipeptide ABC transporter, ABC-binding component (TC 3.A.1.5.2).
- glnK-amtB. Site: CGCACCAAAGTAGTGCG at -192 (score 5.3). Genes: glnK (Spro_1109): nitrogen regulatory protein P-II; amtB (Spro_1110): Ammonium transporter.
- gltI-gltJ-gltK-gltL. Sites: GGCACCATAAGGGTGCA at -212 (score 4.8); TGCATTAATTTGGTGCG at -183 (score 5). Genes: gltI (Spro_1214): Glutamate-aspartate ABC transporter, substrate-binding component; gltJ (Spro_1213): Glutamate-aspartate ABC transporter, transmembrane component 1; gltK (Spro_1212): Glutamate-aspartate ABC transporter, transmembrane component 2; gltL (Spro_1211): Glutamate-aspartate ABC transporter, ATP-binding component.
- hisJ-hisQ-hisM-hisP. Sites: CGCACTGAATTAGGGCG at -265 (score 4.4); TGCACCATAATGATCCC at -243 (score 4.3). Genes: hisJ (Spro_3326): Histidine ABC transporter, substrate-binding component; hisQ (Spro_3325): Histidine ABC transporter, transmembrane component 1; hisM (Spro_3324): Histidine ABC transporter, transmembrane component 2; hisP (Spro_3323): Histidine ABC transporter, ATP-binding component.
- glnH-glnP-glnQ. Sites: AGCACCATTTTGGGGCC at -176 (score 4.2); GGCCTCAATTTGGTGCA at -163 (score 4.3). Genes: glnH (Spro_1479): Glutamine ABC transporter, substrate-binding component; glnP (Spro_1478): Glutamine ABC transporter, transmembrane component; glnQ (Spro_1477): Glutamine ABC transporter, ATP-binding component.
- EAM_0872-EAM_0873-EAM_0874-EAM_0875-pucG-amaB. Sites: AGCGCCATTTTGGTGCT at -214 (score 4.5); CGCACTTTGATGGTGCG at -195 (score 4.5). Genes: EAM_0872 (Spro_0932): Predicted ABC transporter, substrate-binding component; EAM_0873 (Spro_0933): Predicted ABC transporter, permease component 1; EAM_0874 (Spro_0934): Predicted ABC transporter, permease component 2; EAM_0875 (Spro_0935): Predicted ABC transporter, ATP-binding component; pucG (Spro_0936): Serine--pyruvate aminotransferase (EC 2.6.1.51) / L-alanine:glyoxylate aminotransferase (EC 2.6.1.44); amaB (Spro_0937): N-carbamoyl-L-amino acid hydrolase.

Biological process: Nitrogen assimilation
Effector: Phosphorylated NtrB, signal histidine kinase
Regulator family: Fis
Regulator locus tag: Spro_4883
Regulog: NtrC - Enterobacteriales
